Ortholog: Ran GTPase-activating protein 1
KEGG ortholog K14319
Symbol: RANGAP1

Pathways
- Nucleocytoplasmic transport (map03013)

Functional classification
- KEGG Orthology (KO) > Brite Hierarchies > Protein families: genetic information processing > Messenger RNA biogenesis
- Messenger RNA biogenesis > Eukaryotic type > mRNA surveillance and transport factors > Transport factors > Ran-mediated transport factors

Genes in model organisms
- Homo sapiens (human): RANGAP1
- Mus musculus (house mouse): Rangap1
- Drosophila melanogaster (fruit fly): RanGAP
- Caenorhabditis elegans (nematode): ran-2
- Saccharomyces cerevisiae (budding yeast): RNA1
- Arabidopsis thaliana (thale cress): AT3G06000, RANGAP1, RANGAP2
- Rattus norvegicus (rat): Rangap1
- Danio rerio (zebrafish): rangap1b, rangap1a
- Schizosaccharomyces pombe (fission yeast): rna1
- Oryza sativa japonica (Japanese rice): 4339487

References
- Swaminathan S et al. RanGAP1*SUMO1 is phosphorylated at the onset of mitosis and remains associated with RanBP2 upon NPC disassembly. J Cell Biol 164:965-71 (2004) doi:10.1083/jcb.200309126
- Reverter D and Lima CD. Insights into E3 ligase activity revealed by a SUMO-RanGAP1-Ubc9-Nup358 complex. Nature 435:687-92 (2005) doi:10.1038/nature03588
- Zhu S et al. SUMO modification through rapamycin-mediated heterodimerization reveals a dual role for Ubc9 in targeting RanGAP1 to nuclear pore complexes. Exp Cell Res 312:1042-9 (2006) doi:10.1016/j.yexcr.2005.12.031
